# TM0766 regulon

Organism: Thermotoga lettingae TMO
Source: RegPrecise 3
Regulator type: Transcription factor
Regulation mode: repressor
Size: 3 genes in 1 operons
Method: comparative genomics reconstruction; positions are relative to the first gene's start codon

Regulated operons:
Operon TM0766-TM0765-TM0764
  Site: CTGTAATGTTGTAGTATTACAG at -37 (score 6.7)
  TM0766 (Tlet_1559): hypothetical regulator TM0766, GntR family
  TM0765 (Tlet_1560): hypothetical ABC transporter, ATP-binding protein
  TM0764 (Tlet_1561): Hypothetical ABC transporter, permease protein

Biological process: Hypothetical ABC transporter
Regulator family: GntR/Others
Regulator locus tag: Tlet_1559
Regulog: TM0766 - Thermotogales
